ANY1 (SGD:S000004612)
Organism: Saccharomyces cerevisiae S288C
Type: Gene Ontology causal activity model

Annotated activities:
- ANY1 acts in retrograde transport, endosome to Golgi [PMID 28057802]
- ANY1 acts in phospholipid translocation [PMID 28057802]
- ANY1 has phospholipid scramblase activity; occurs in early endosome; part of phospholipid translocation (part of multivesicular body assembly) [PMID 40047640]
Other statements:
- ANY1 (located in cytoplasm) [PMID 14562095]
- ANY1 (located in endoplasmic reticulum) [PMID 26928762]
- ANY1 (located in endosome membrane) [PMID 28057802]
- ANY1 (located in trans-Golgi network membrane) [PMID 28057802]